EC 3.4.22.38: cathepsin K (BRENDA) (part 9 of 16)
Reaction: Broad proteolytic activity. With small-molecule substrates and inhibitors, the major determinant of specificity is P2, which is preferably Leu, Met > Phe, and not Arg
IC50 in Homo sapiens: 0.000001 mM for [1-(2-cyano-tetrahydro-pyridazine-1-carbonyl)-2-methyl-propyl]-carbamic acid benzyl ester (pH 5.5, 30°C) [Kim 2008a]; 0.000004 mM for 1-(4-cyanophenyl)-3-[1-[(2-cyanotetrahydropyridazin-1(2H)-yl)carbonyl]-2-methylpropyl]urea (pH 5.5, 30°C) [Kim 2008a]; 0.000006 mM for 1-[1-[(2-cyanotetrahydropyridazin-1(2H)-yl)carbonyl]-2-methylpropyl]-3-(3-methylphenyl)urea (pH 5.5, 30°C) [Kim 2008a]; 0.000011 mM for 1-(3-chlorophenyl)-3-[1-[(2-cyanotetrahydropyridazin-1(2H)-yl)carbonyl]-2-methylpropyl]urea (pH 5.5, 30°C) [Kim 2008a]; 0.000023 mM for 1-[1-[(2-cyanotetrahydropyridazin-1(2H)-yl)carbonyl]-2-methylpropyl]-3-[3-(trifluoromethyl)phenyl]urea (pH 5.5, 30°C) [Kim 2008a]; 0.000024 mM for 1-(4-chlorophenyl)-3-[1-[(2-cyanotetrahydropyridazin-1(2H)-yl)carbonyl]-2-methylpropyl]urea (pH 5.5, 30°C) [Kim 2008a]; 0.000025 mM for 1-[1-[(2-cyanotetrahydropyridazin-1(2H)-yl)carbonyl]-2-methylpropyl]-3-phenylurea (pH 5.5, 30°C) [Kim 2008a]; 0.000055 mM for tert-butyl ([1-[(2-cyanotetrahydropyridazin-1(2H)-yl)carbonyl]-2-methylpropyl]carbamoyl)carbamate (pH 5.5, 30°C) [Kim 2008a]; for 2-cyano-N-(4,5-dimethoxybiphenyl-2-yl)-4-[(spiro[2.5]oct-6-ylmethyl)amino]pyrimidine-5-carboxamide (IC50 is above 0.001 mM, inhibition is determined by a fluorometric assay with recombinant Cat K) [Irie 2008b]; for 2-cyano-N-(2-phenylethyl)-4-[(spiro[2.5]oct-6-ylmethyl)amino]pyrimidine-5-carboxamide (IC50 is above 0.003 mM, inhibition is determined by a fluorometric assay with recombinant Cat K) [Irie 2008b]; for 2-cyano-4-[[(4,4-dimethylcyclohexyl)methyl]amino]-N-(2-phenylethyl)pyrimidine-5-carboxamide (IC50 is above 0.003 mM, inhibition is determined by a fluorometric assay with recombinant Cat K) [Irie 2008b]; for 2-cyano-N-methyl-4-[2-(1-methylpiperidin-4-yl)ethoxy]-6-[(spiro[2.5]oct-6-ylmethyl)amino]pyrimidine-5-carboxamide (IC50 not detected) [Irie 2008b]; for 2-cyano-4-[2-(1-methylpiperidin-4-yl)ethoxy]-N-(2-phenylethyl)-6-[(spiro[2.5]oct-6-ylmethyl)amino]pyrimidine-5-carboxamide (IC50 not detected) [Irie 2008b]; for 2-cyano-N-(1-methyl-4-phenylpiperidin-4-yl)-4-[(spiro[2.5]oct-6-ylmethyl)amino]pyrimidine-5-carboxamide (IC50 not detected) [Irie 2008b]; for 2-cyano-N-[(1R)-2-pyridin-2-yl-1-(pyrrolidin-1-ylmethyl)ethyl]-4-[(spiro[2.5]oct-6-ylmethyl)amino]pyrimidine-5-carboxamide (IC50 not detected) [Irie 2008b]; for N-benzyl-2-cyano-4-[(1-methylpiperidin-4-yl)methoxy]-6-[(spiro[2.5]oct-6-ylmethyl)amino]pyrimidine-5-carboxamide (IC50 not detected) [Irie 2008b]
IC50 in Homo sapiens: for N-benzyl-2-cyano-4-[(1-methylpiperidin-4-yl)oxy]-6-[(spiro[2.5]oct-6-ylmethyl)amino]pyrimidine-5-carboxamide (IC50 not detected) [Irie 2008b]; for N-benzyl-2-cyano-4-[2-(1-methylpiperidin-4-yl)ethoxy]-6-[(spiro[2.5]oct-6-ylmethyl)amino]pyrimidine-5-carboxamide (IC50 not detected) [Irie 2008b]; for N-[(1R)-1-benzyl-2-pyrrolidin-1-ylpropyl]-2-cyano-4-[(spiro[2.5]oct-6-ylmethyl)amino]pyrimidine-5-carboxamide (IC50 not detected) [Irie 2008b]; for 2-cyano-N-[5-[(1-methylpiperidin-4-yl)oxy]biphenyl-2-yl]-4-[(spiro[2.5]oct-6-ylmethyl)amino]pyrimidine-5-carboxamide (IC50 not detected) [Irie 2008b]; 0.000009 mM for 2-cyano-4-(cyclohexylmethoxy)-N-(2-phenylethyl)pyrimidine-5-carboxamide (inhibition is determined by a fluorometric assay with recombinant Cat K) [Irie 2008b]; 0.00001 mM for 2-cyano-4-(cyclohexylamino)-N-(2-phenylethyl)pyrimidine-5-carboxamide (inhibition is determined by a fluorometric assay with recombinant Cat K) [Irie 2008b]; 0.000015 mM for 2-cyano-4-[(cyclohexylmethyl)amino]-N-(2-phenylethyl)pyrimidine-5-carboxamide (inhibition is determined by a fluorometric assay with recombinant Cat K) [Irie 2008b]; 0.000034 mM for 2-cyano-4-[(cyclohexylmethyl)(methyl)amino]-N-(2-phenylethyl)pyrimidine-5-carboxamide (inhibition is determined by a fluorometric assay with recombinant Cat K) [Irie 2008b]; 0.000044 mM for N-[(1R)-1-benzyl-2-pyrrolidin-1-ylethyl]-2-cyano-4-[(spiro[2.5]oct-6-ylmethyl)amino]pyrimidine-5-carboxamide (inhibition is determined by a fluorometric assay with recombinant Cat K) [Irie 2008b]; 0.0001 mM for 5-bromo-4-[2-(1-methylpiperidin-4-yl)ethoxy]-6-[(spiro[2.5]oct-6-ylmethyl)amino]pyrimidine-2-carbonitrile (inhibition is determined by a fluorometric assay with recombinant Cat K) [Irie 2008b]; 0.00013 mM for 2-cyano-4-[[(4,4-difluorocyclohexyl)methyl]amino]-N-(2-phenylethyl)pyrimidine-5-carboxamide (inhibition is determined by a fluorometric assay with recombinant Cat K) [Irie 2008b]; 0.00014 mM for N-(4-benzyl-1-methylpiperidin-4-yl)-2-cyano-4-[(spiro[2.5]oct-6-ylmethyl)amino]pyrimidine-5-carboxamide (inhibition is determined by a fluorometric assay with recombinant Cat K) [Irie 2008b]; 0.00017 mM for 2-cyano-N-[(1-methyl-4-phenylpiperidin-4-yl)methyl]-4-[(spiro[2.5]oct-6-ylmethyl)amino]pyrimidine-5-carboxamide (inhibition is determined by a fluorometric assay with recombinant Cat K) [Irie 2008b]; 0.0002 mM for N-[(1S)-1-benzyl-2-pyrrolidin-1-ylethyl]-2-cyano-4-[(spiro[2.5]oct-6-ylmethyl)amino]pyrimidine-5-carboxamide (inhibition is determined by a fluorometric assay with recombinant Cat K) [Irie 2008b]
IC50 in Homo sapiens: 0.00024 mM for 4-[2-(1-methylpiperidin-4-yl)ethoxy]-6-[(spiro[2.5]oct-6-ylmethyl)amino]pyrimidine-2-carbonitrile (inhibition is determined by a fluorometric assay with recombinant Cat K) [Irie 2008b]; 0.0000002 mM for odanacatib (isolated Cat K) [Gauthier 2008]; 0.0000002 mM for L-873724 (isolated Cat K) [Gauthier 2008]; 0.0000006 mM for balicatib (isolated Cat K) [Gauthier 2008]; 0.000014 mM for relacatib (Hep-G2 cell based assay) [Gauthier 2008]; 0.000061 mM for balicatib (Hep-G2 cell based assay) [Gauthier 2008]; 0.00105 mM for odanacatib (Hep-G2 cell based assay) [Gauthier 2008]; 0.004807 mM for L-873724 (Hep-G2 cell based assay) [Gauthier 2008]; 0.000002 mM for 5-amino-4-(bicyclo[2.2.1]hept-2-ylamino)-6-morpholin-4-ylpyrimidine-2-carbonitrile [Morley 2009]; 0.000006 mM for 5-amino-4-[(2-methylpropyl)amino]-6-piperazin-1-ylpyrimidine-2-carbonitrile [Morley 2009]; 0.000009 mM for 4-(4-acetylpiperazin-1-yl)-5-amino-6-[(2-methylpropyl)amino]pyrimidine-2-carbonitrile [Morley 2009]; 0.000013 mM for 5-amino-4-(cyclopentylamino)-6-morpholin-4-ylpyrimidine-2-carbonitrile [Morley 2009]; 0.000014 mM for 5-amino-4-[(1,1-dioxidotetrahydrothiophen-3-yl)amino]-6-[(2-methylpropyl)amino]pyrimidine-2-carbonitrile [Morley 2009]; 0.000017 mM for 5-amino-4-[(2,2-dimethylpropyl)amino]-6-morpholin-4-ylpyrimidine-2-carbonitrile [Morley 2009]; 0.000018 mM for 5-amino-4-[(2-methylpropyl)amino]-6-morpholin-4-ylpyrimidine-2-carbonitrile [Morley 2009]; 0.000022 mM for 5-amino-4-morpholin-4-yl-6-pyrrolidin-1-ylpyrimidine-2-carbonitrile [Morley 2009]; 0.000023 mM for 5-amino-4-(cyclohexylamino)-6-morpholin-4-ylpyrimidine-2-carbonitrile [Morley 2009]; 0.000024 mM for 5-amino-4-[(2-methoxyethyl)amino]-6-[(2-methylpropyl)amino]pyrimidine-2-carbonitrile [Morley 2009]; 0.000032 mM for 5-amino-4-(3-hydroxyazetidin-1-yl)-6-[(2-methylpropyl)amino]pyrimidine-2-carbonitrile [Morley 2009]; 0.00006 mM for 5-amino-4-morpholin-4-yl-6-piperidin-1-ylpyrimidine-2-carbonitrile [Morley 2009]; 0.000062 mM for 5-amino-4-[(2-methylpropyl)amino]-6-[(tetrazolidin-5-ylmethyl)amino]pyrimidine-2-carbonitrile [Morley 2009]; 0.00011 mM for 5-amino-4-morpholin-4-yl-6-(phenylamino)pyrimidine-2-carbonitrile [Morley 2009]; 0.0003 mM for 5-amino-4-[(1-methylpropyl)amino]-6-morpholin-4-ylpyrimidine-2-carbonitrile [Morley 2009]; 0.00034 mM for 5-amino-4-morpholin-4-yl-6-(tetrahydrofuran-3-ylamino)pyrimidine-2-carbonitrile [Morley 2009]; 0.00056 mM for 5-amino-4-[(1-methylethyl)amino]-6-morpholin-4-ylpyrimidine-2-carbonitrile [Morley 2009]
IC50 in Homo sapiens: 0.00000016 mM for N-((S)-4-methyl-1-oxo-1-((S)-3-oxo-1-(pyridin-2-ylsulfonyl)azepan-4-ylamino)pentan-2-yl)benzofuran-2-carboxamide [Boyd 2009]; 0.0000002 mM for (S)-N-(1-cyanocyclopropyl)-4-fluoro-4-methyl-2-((S)-2,2,2-trifluoro-1-(4'-(methylsulfonyl)biphenyl-4-yl)ethylamino)pentanamide [Boyd 2009]; 0.0000018 mM for (2S)-4-fluoro-4-methyl-N-(3-oxo-1-(pyridin-2-ylsulfonyl)azepan-4-yl)-2-((S)-2,2,2-trifluoro-1-(4'-(methylsulfonyl)biphenyl-4-yl)ethylamino)pentanamide [Boyd 2009]; 0.000002 mM for (2S)-4-fluoro-4-methyl-N-(3-oxo-1-(pyridin-2-ylsulfonyl)azepan-4-yl)-2-((S)-2,2,2-trifluoro-1-(4'-(methylsulfonyl)biphenyl-4-yl)ethylamino)pentanamide (racemate) [Boyd 2009]; 0.0000026 mM for 2-(4-((S)-4-fluoro-4-methyl-2-((S)-2,2,2-trifluoro-1-(4'-(methylsulfonyl)biphenyl-4-yl)ethylamino)pentanamido)-3-oxoazepan-1-ylsulfonyl)pyridine 1-oxide [Boyd 2009]; 0.0000029 mM for (2S)-N-(1-benzoyl-4-oxopyrrolidin-3-yl)-4-fluoro-4-methyl-2-((S)-2,2,2-trifluoro-1-(4'-(methylsulfonyl)biphenyl-4-yl)ethylamino)pentanamide [Boyd 2009]; 0.0000039 mM for tert-butyl 3-((S)-4-fluoro-4-methyl-2-((S)-2,2,2-trifluoro-1-(4'-(methylsulfonyl)biphenyl-4-yl)ethylamino)pentanamido)-4-oxopyrrolidine-1-carboxylate [Boyd 2009]; 0.0000042 mM for (2S)-N-(1-acetyl-4-oxopyrrolidin-3-yl)-4-fluoro-4-methyl-2-((S)-2,2,2-trifluoro-1-(4'-(methylsulfonyl)biphenyl-4-yl)ethylamino)pentanamide [Boyd 2009]; 0.0000043 mM for methyl 3-((S)-4-fluoro-4-methyl-2-((S)-2,2,2-trifluoro-1-(4'-(methylsulfonyl)biphenyl-4-yl)ethylamino)pentanamido)-4-oxopyrrolidine-1-carboxylate [Boyd 2009]; 0.0000057 mM for (2S)-4-fluoro-4-methyl-N-(3-oxo-1-(pyridin-2-ylsulfonyl)piperidin-4-yl)-2-((S)-2,2,2-trifluoro-1-(4'-(methylsulfonyl)biphenyl-4-yl)ethylamino)pentanamide [Boyd 2009]; 0.0000069 mM for (2S)-4-fluoro-4-methyl-N-(1-(2-(methylsulfonyl)phenyl)-3-oxopiperidin-4-yl)-2-((S)-2,2,2-trifluoro-1-(4'-(methylsulfonyl)biphenyl-4-yl)ethylamino)pentanamide [Boyd 2009]; 0.0000073 mM for 3-((S)-4-fluoro-4-methyl-2-((S)-2,2,2-trifluoro-1-(4'-(methylsulfonyl)biphenyl-4-yl)ethylamino)pentanamido)-4-oxopyrrolidine-1-carboxamide [Boyd 2009]; 0.0000073 mM for 3-((S)-4-fluoro-4-methyl-2-((S)-2,2,2-trifluoro-1-(4'-(methylsulfonyl)biphenyl-4-yl)ethylamino)pentanamido)-4-oxo-N-phenylpyrrolidine-1-carboxamide [Boyd 2009]; 0.0000083 mM for (2S)-4-fluoro-4-methyl-N-(3-oxo-1-phenylpiperidin-4-yl)-2-((S)-2,2,2-trifluoro-1-(4'-(methylsulfonyl)biphenyl-4-yl)ethylamino)pentanamide [Boyd 2009]; 0.000009 mM for ethyl 4-((S)-4-fluoro-4-methyl-2-((S)-2,2,2-trifluoro-1-(4'-(methylsulfonyl)biphenyl-4-yl)ethylamino)pentanamido)-3-oxopiperidine-1-carboxylate [Boyd 2009]
IC50 in Homo sapiens: 0.0000098 mM for (2S)-4-fluoro-4-methyl-N-(4-oxopyrrolidin-3-yl)-2-((S)-2,2,2-trifluoro-1-(4'-(methylsulfonyl)biphenyl-4-yl)ethylamino)pentanamide [Boyd 2009]; 0.00001 mM for (2R)-4-fluoro-4-methyl-N-(3-oxo-1-(pyridin-2-ylsulfonyl)azepan-4-yl)-2-((R)-2,2,2-trifluoro-1-(4'-(methylsulfonyl)biphenyl-4-yl)ethylamino)pentanamide [Boyd 2009]; 0.000015 mM for N-benzyl-3-((S)-4-fluoro-4-methyl-2-((S)-2,2,2-trifluoro-1-(4'-(methylsulfonyl)biphenyl-4-yl)ethylamino)pentanamido)-4-oxopyrrolidine-1-carboxamide [Boyd 2009]; 0.000016 mM for (2S)-4-fluoro-4-methyl-N-(1-(methylsulfonyl)-3-oxoazepan-4-yl)-2-((S)-2,2,2-trifluoro-1-(4'-(methylsulfonyl)biphenyl-4-yl)ethylamino)pentanamide [Boyd 2009]; 0.000027 mM for (2S)-4-fluoro-4-methyl-N-(1-(methylsulfonyl)-4-oxopyrrolidin-3-yl)-2-((S)-2,2,2-trifluoro-1-(4'-(methylsulfonyl)biphenyl-4-yl)ethylamino)pentanamide [Boyd 2009]; 0.000033 mM for (2S)-4-fluoro-4-methyl-N-(3-oxoazepan-4-yl)-2-((S)-2,2,2-trifluoro-1-(4'-(methylsulfonyl)biphenyl-4-yl)ethylamino)pentanamide [Boyd 2009]; 0.000045 mM for 3-((S)-4-fluoro-4-methyl-2-((S)-2,2,2-trifluoro-1-(4'-(methylsulfonyl)biphenyl-4-yl)ethylamino)pentanamido)-2-oxopropylcarbamate [Boyd 2009]; 0.000054 mM for ethyl 4-((S)-4-fluoro-4-methyl-2-((S)-2,2,2-trifluoro-1-(4'-(methylsulfonyl)biphenyl-4-yl)ethylamino)pentanamido)-3-oxoazepane-1-carboxylate [Boyd 2009]; 0.000068 mM for 3-((S)-4-fluoro-4-methyl-2-((S)-2,2,2-trifluoro-1-(4'-(methylsulfonyl)biphenyl-4-yl)ethylamino)pentanamido)-4-oxo-N-(phenylsulfonyl)pyrrolidine-1-carboxamide [Boyd 2009]; 0.000085 mM for (2S)-4-fluoro-4-methyl-N-(4-oxo-1-(pyridin-2-ylsulfonyl)pyrrolidin-3-yl)-2-((S)-2,2,2-trifluoro-1-(4'-(methylsulfonyl)biphenyl-4-yl)ethylamino)pentanamide [Boyd 2009]; 0.000159 mM for (2S)-N-(1-(benzylsulfonyl)-3-oxoazepan-4-yl)-4-fluoro-4-methyl-2-((S)-2,2,2-trifluoro-1-(4'-(methylsulfonyl)biphenyl-4-yl)ethylamino)pentanamide [Boyd 2009]; 0.0016 mM for ethyl 3-((S)-4-fluoro-4-methyl-2-((S)-2,2,2-trifluoro-1-(4'-(methylsulfonyl)biphenyl-4-yl)ethylamino)pentanamido)-4-oxopyrrolidine-1-carboxylate [Boyd 2009]; 0.000028 mM for N-(1-([(cyanomethyl)amino]carbonyl)cyclohexyl)-4-[2-(4-methylpiperazin-1-yl)-1,3-thiazol-4-yl]benzamide (at the cellular level in human osteoclasts) [Svelander 2009]; 0.000001 mM for 7-(2,2-dimethylpropyl)-6-[(2,4-dioxo-1,3,8-triazaspiro[4.5]dec-3-yl)methyl]-7H-pyrrolo[2,3-d]pyrimidine-2-carbonitrile (below) [Teno 2008b]; 0.000001 mM for 7-(2,2-dimethylpropyl)-6-[(2,4-dioxo-8-propyl-1,3,8-triazaspiro[4.5]dec-3-yl)methyl]-7H-pyrrolo[2,3-d]pyrimidine-2-carbonitrile (below) [Teno 2008b]
IC50 in Homo sapiens: 0.000001 mM for 7-(2,2-dimethylpropyl)-6-[(3-methyl-2,4-dioxo-1,3,8-triazaspiro[4.5]dec-8-yl)methyl]-7H-pyrrolo[2,3-d]pyrimidine-2-carbonitrile (below) [Teno 2008b]; 0.000001 mM for 7-(2,2-dimethylpropyl)-6-[(5-methoxy-2-oxospiro[indole-3,4'-piperidin]-1(2H)-yl)methyl]-7H-pyrrolo[2,3-d]pyrimidine-2-carbonitrile (below) [Teno 2008b]; 0.000001 mM for 7-(2,2-dimethylpropyl)-6-[(2,4-dioxo-1,3,8-triazaspiro[4.5]dec-8-yl)methyl]-7H-pyrrolo[2,3-d]pyrimidine-2-carbonitrile (below) [Teno 2008b]; 0.000001 mM for 7-(2,2-dimethylpropyl)-6-[(2,4-dioxo-3-propyl-1,3,8-triazaspiro[4.5]dec-8-yl)methyl]-7H-pyrrolo[2,3-d]pyrimidine-2-carbonitrile (below) [Teno 2008b]; 0.000001 mM for 7-(2,2-dimethyl-propyl)-6-(1,3-dioxo-2,8-diaza-spiro[4.5]dec-2-ylmethyl)-7H-pyrrolo[2,3-d] pyrimidine-2-carbonitrile (below) [Teno 2008b]; 0.0000017 mM for 7-(2,2-dimethylpropyl)-6-[(5-fluoro-2-oxospiro[indole-3,4'-piperidin]-1(2H)-yl)methyl]-7H-pyrrolo[2,3-d]pyrimidine-2-carbonitrile [Teno 2008b]; for 6-[[4-(4-acetylpiperazin-1-yl)phenoxy]methyl]-7-[2-(4-chlorophenyl)ethyl]-7H-pyrrolo[2,3-d]pyrimidine-2-carbonitrile (IC50 is above 1 M, with Z-Phe-Arg-7-amido-4-methylcoumarin as substrate) [Irie 2008c]; for 6-[[4-(4-acetylpiperazin-1-yl)-3-fluorophenoxy]methyl]-7-(2-cyclohexylethyl)-7H-pyrrolo[2,3-d]pyrimidine-2-carbonitrile (IC50 is above 1 M, with Z-Phe-Arg-7-amido-4-methylcoumarin as substrate) [Irie 2008c]; for 6-[[4-(4-acetylpiperazin-1-yl)phenoxy]methyl]-7-(2-cycloheptylethyl)-7H-pyrrolo[2,3-d]pyrimidine-2-carbonitrile (IC50 is above 2 M, with Z-Phe-Arg-7-amido-4-methylcoumarin as substrate) [Irie 2008c]; 0.000079 mM for 6-[[4-(4-acetylpiperazin-1-yl)phenoxy]methyl]-7-(2-cyclopentylethyl)-7H-pyrrolo[2,3-d]pyrimidine-2-carbonitrile (with Z-Phe-Arg-7-amido-4-methylcoumarin as substrate) [Irie 2008c]; 0.00029 mM for 6-[[4-(4-acetyl-1,4-diazepan-1-yl)phenoxy]methyl]-7-(2-cyclohexylethyl)-7H-pyrrolo[2,3-d]pyrimidine-2-carbonitrile (with Z-Phe-Arg-7-amido-4-methylcoumarin as substrate) [Irie 2008c]; 0.00165 mM for 6-[[4-(4-acetylpiperazin-1-yl)phenoxy]methyl]-7-(2-cyclohexylethyl)-7H-pyrrolo[2,3-d]pyrimidine-2-carbonitrile (with Z-Phe-Arg-7-amido-4-methylcoumarin as substrate) [Irie 2008c]; 0.0054 mM for 6-[[4-(4-acetylpiperazin-1-yl)phenoxy]methyl]-7-[2-(4,4-difluorocyclohexyl)ethyl]-7H-pyrrolo[2,3-d]pyrimidine-2-carbonitrile (with Z-Phe-Arg-7-amido-4-methylcoumarin as substrate) [Irie 2008c]; 0.0059 mM for 6-[[4-(4-acetylpiperazin-1-yl)-2-fluorophenoxy]methyl]-7-(2-cyclohexylethyl)-7H-pyrrolo[2,3-d]pyrimidine-2-carbonitrile (with Z-Phe-Arg-7-amido-4-methylcoumarin as substrate) [Irie 2008c]
IC50 in Homo sapiens: 0.00066-0.00071 mM for carbobenzyloxy-Phe-Phe-CH2F (pH 5.5, 22°C, recombinant enzyme, dependent on the substrate) [Park 2009]; 0.0215-0.028 mM for methyl 5-hydroxy-dinaphtho[1,2-2'3']furan-7,12-dione-6-carboxylate (pH 5.5, 22°C, recombinant enzyme, dependent on the substrate) [Park 2009]; 0.0335-0.037 mM for methyl 5-acetoxy-dinaphtho[1,2-2'3']furan-7,12-dione-6-carboxylate (pH 5.5, 22°C, recombinant enzyme, dependent on the substrate) [Park 2009]; 0.04-0.042 mM for methyl 5-propoxy-dinaphtho[1,2-2'3']furan-7,12-dione-6-carboxylate (pH 5.5, 22°C, recombinant enzyme, dependent on the substrate) [Park 2009]; 0.045-0.067 mM for methyl 5-methoxy-dinaphtho[1,2-2'3']furan-7,12-dione-6-carboxylate (pH 5.5, 22°C, recombinant enzyme, dependent on the substrate) [Park 2009]; 0.0000002 mM for odanacatib (pH and temperature not specified in the publication) [Desmarais 2009, Isabel 2010, Broemme 2009]; 0.0000002 mM for L-873724 (pH and temperature not specified in the publication) [Desmarais 2009]; 0.0000006 mM for benzyl [(2S)-1-{2-[(2-{(2S)-2-[(2-amino-3-phenylpropanoyl)amino]-4-methylpentanoyl}hydrazinyl)carbonyl]hydrazinyl}-4-methyl-1-oxopentan-2-yl]carbamate (pH and temperature not specified in the publication) [Desmarais 2009]; 0.0000007 mM for relacatib (pH and temperature not specified in the publication) [Desmarais 2009]; 0.0000014 mM for balicatib (pH and temperature not specified in the publication) [Desmarais 2009, Broemme 2009]; 0.0000023 mM for Mu-Leu-Hph-fluoromethylketone (pH and temperature not specified in the publication) [Desmarais 2009]; 0.000013 mM for Boc-Phe-Leu-NHNH-CO-NHNH-Leu-Z (pH and temperature not specified in the publication) [Desmarais 2009]; 0.000046 mM for NC-2300 (pH and temperature not specified in the publication) [Desmarais 2009]; 0.000053 mM for K4b (pH and temperature not specified in the publication) [Desmarais 2009]; 0.000163 mM for BML-244 (pH and temperature not specified in the publication) [Desmarais 2009]; 0.000181 mM for dibenzyl [(2-oxopropane-1,3-diyl)bis{imino[(2S)-4-methyl-1-oxopentane-1,2-diyl]}]biscarbamate (pH and temperature not specified in the publication) [Desmarais 2009]; 0.000017 mM for 3,5-dioxo-4-[3-(piperidin-1-yl)propyl]-2-[3-(trifluoromethyl)phenyl]-2,3,4,5-tetrahydro-1,2,4-triazine-6-carbonitrile (pH and temperature not specified in the publication) [Rankovic 2010a]; 0.000038 mM for 2-cycloheptyl-3,5-dioxo-4-propyl-2,3,4,5-tetrahydro-1,2,4-triazine-6-carbonitrile (pH and temperature not specified in the publication) [Rankovic 2010a]
IC50 in Homo sapiens: 0.000038 mM for 3,5-dioxo-4-[3-(piperidin-1-yl)propyl]-2-[3-(propan-2-yl)phenyl]-2,3,4,5-tetrahydro-1,2,4-triazine-6-carbonitrile (pH and temperature not specified in the publication) [Rankovic 2010a]; 0.000072 mM for 3,5-dioxo-2-[3-(propan-2-yl)phenyl]-4-propyl-2,3,4,5-tetrahydro-1,2,4-triazine-6-carbonitrile (pH and temperature not specified in the publication) [Rankovic 2010a]; 0.0001 mM for 4-[3-(dimethylamino)propyl]-3,5-dioxo-2-[3-(trifluoromethyl)phenyl]-2,3,4,5-tetrahydro-1,2,4-triazine-6-carbonitrile (pH and temperature not specified in the publication) [Rankovic 2010a]; 0.0001 mM for 2-cycloheptyl-3,5-dioxo-4-[3-(piperidin-1-yl)propyl]-2,3,4,5-tetrahydro-1,2,4-triazine-6-carbonitrile (pH and temperature not specified in the publication) [Rankovic 2010a]; 0.00011 mM for 2-cycloheptyl-4-[2-(dimethylamino)ethyl]-3,5-dioxo-2,3,4,5-tetrahydro-1,2,4-triazine-6-carbonitrile (pH and temperature not specified in the publication) [Rankovic 2010a]; 0.000112 mM for 4-[3-(morpholin-4-yl)propyl]-3,5-dioxo-2-[3-(trifluoromethyl)phenyl]-2,3,4,5-tetrahydro-1,2,4-triazine-6-carbonitrile (pH and temperature not specified in the publication) [Rankovic 2010a]; 0.000182 mM for 3,5-dioxo-4-[2-(piperidin-1-yl)ethyl]-2-[3-(trifluoromethyl)phenyl]-2,3,4,5-tetrahydro-1,2,4-triazine-6-carbonitrile (pH and temperature not specified in the publication) [Rankovic 2010a]; 0.000197 mM for 2-cyclohexyl-3,5-dioxo-4-propyl-2,3,4,5-tetrahydro-1,2,4-triazine-6-carbonitrile (pH and temperature not specified in the publication) [Rankovic 2010a]; 0.000288 mM for 2-(3-tert-butylphenyl)-3,5-dioxo-4-propyl-2,3,4,5-tetrahydro-1,2,4-triazine-6-carbonitrile (pH and temperature not specified in the publication) [Rankovic 2010a]; 0.0005 mM for 2-cycloheptyl-4-[3-(morpholin-4-yl)propyl]-3,5-dioxo-2,3,4,5-tetrahydro-1,2,4-triazine-6-carbonitrile (pH and temperature not specified in the publication) [Rankovic 2010a]; 0.00081 mM for 4-[2-(dimethylamino)ethyl]-3,5-dioxo-2-[3-(trifluoromethyl)phenyl]-2,3,4,5-tetrahydro-1,2,4-triazine-6-carbonitrile (pH and temperature not specified in the publication) [Rankovic 2010a]; 0.00087 mM for 2-cyclopentyl-3,5-dioxo-4-propyl-2,3,4,5-tetrahydro-1,2,4-triazine-6-carbonitrile (pH and temperature not specified in the publication) [Rankovic 2010a]; 0.001 mM for 4-benzyl-3,5-dioxo-2-[3-(trifluoromethyl)phenyl]-2,3,4,5-tetrahydro-1,2,4-triazine-6-carbonitrile (pH and temperature not specified in the publication) [Rankovic 2010a]; 0.0011 mM for 2-(cyclohexylmethyl)-3,5-dioxo-4-propyl-2,3,4,5-tetrahydro-1,2,4-triazine-6-carbonitrile (pH and temperature not specified in the publication) [Rankovic 2010a]
IC50 in Homo sapiens: 0.002 mM for 6-cyano-2-(3-trifluoromethyl-phenyl)-3,5-dioxo-1,2,4-triazine (pH and temperature not specified in the publication) [Rankovic 2010a]; 0.002 mM for 4-cyclopentyl-3,5-dioxo-2-[3-(trifluoromethyl)phenyl]-2,3,4,5-tetrahydro-1,2,4-triazine-6-carbonitrile (pH and temperature not specified in the publication) [Rankovic 2010a]; 0.0025 mM for 4-ethyl-3,5-dioxo-2-[3-(trifluoromethyl)phenyl]-2,3,4,5-tetrahydro-1,2,4-triazine-6-carbonitrile (pH and temperature not specified in the publication) [Rankovic 2010a]; 0.0035 mM for 2-(3-methylphenyl)-3,5-dioxo-4-propyl-2,3,4,5-tetrahydro-1,2,4-triazine-6-carbonitrile (pH and temperature not specified in the publication) [Rankovic 2010a]; 0.00446 mM for 3,5-dioxo-4-(2-phenylethyl)-2-[3-(trifluoromethyl)phenyl]-2,3,4,5-tetrahydro-1,2,4-triazine-6-carbonitrile (pH and temperature not specified in the publication) [Rankovic 2010a]; 0.00478 mM for 4-methyl-3,5-dioxo-2-[3-(trifluoromethyl)phenyl]-2,3,4,5-tetrahydro-1,2,4-triazine-6-carbonitrile (pH and temperature not specified in the publication) [Rankovic 2010a]; 0.0074 mM for 4-butyl-3,5-dioxo-2-[3-(trifluoromethyl)phenyl]-2,3,4,5-tetrahydro-1,2,4-triazine-6-carbonitrile (pH and temperature not specified in the publication) [Rankovic 2010a]; 0.01 mM for 3,5-dioxo-4-propyl-2-[4-(trifluoromethyl)phenyl]-2,3,4,5-tetrahydro-1,2,4-triazine-6-carbonitrile (IC50 above 0.01 mM, pH and temperature not specified in the publication) [Rankovic 2010a]; 0.01 mM for 3,5-dioxo-2-phenyl-4-propyl-2,3,4,5-tetrahydro-1,2,4-triazine-6-carbonitrile (IC50 above 0.01 mM, pH and temperature not specified in the publication) [Rankovic 2010a]; 0.01 mM for 2-(biphenyl-3-yl)-3,5-dioxo-4-propyl-2,3,4,5-tetrahydro-1,2,4-triazine-6-carbonitrile (IC50 above 0.01 mM, pH and temperature not specified in the publication) [Rankovic 2010a]; 0.01 mM for 2-(3-methoxyphenyl)-3,5-dioxo-4-propyl-2,3,4,5-tetrahydro-1,2,4-triazine-6-carbonitrile (IC50 above 0.01 mM, pH and temperature not specified in the publication) [Rankovic 2010a]; 0.01 mM for 2-[3-(hydroxymethyl)phenyl]-3,5-dioxo-4-propyl-2,3,4,5-tetrahydro-1,2,4-triazine-6-carbonitrile (IC50 above 0.01 mM, pH and temperature not specified in the publication) [Rankovic 2010a]; 0.012 mM for 3,5-dioxo-4-phenyl-2-[3-(trifluoromethyl)phenyl]-2,3,4,5-tetrahydro-1,2,4-triazine-6-carbonitrile (pH and temperature not specified in the publication) [Rankovic 2010a]; 0.000004 mM for 4-[3-(piperidin-1-yl)propyl]-6-[3-(trifluoromethyl)phenyl]pyrimidine-2-carbonitrile (pH and temperature not specified in the publication) [Rankovic 2010b]
IC50 in Homo sapiens: 0.000004 mM for 4-[3-(pentan-3-ylamino)propyl]-6-[3-(trifluoromethyl)phenyl]pyrimidine-2-carbonitrile (pH and temperature not specified in the publication) [Rankovic 2010b]; 0.00001 mM for 4-[3-(tert-butylamino)propyl]-6-[3-(trifluoromethyl)phenyl]pyrimidine-2-carbonitrile (pH and temperature not specified in the publication) [Rankovic 2010b]; 0.000011 mM for 4-(3-tert-butylphenyl)-6-propylpyrimidine-2-carbonitrile (pH and temperature not specified in the publication) [Rankovic 2010b]; 0.000011 mM for 4-cyclooctyl-6-propylpyrimidine-2-carbonitrile (pH and temperature not specified in the publication) [Rankovic 2010b]; 0.000033 mM for 4-propyl-6-[3-(trifluoromethyl)phenyl]pyrimidine-2-carbonitrile (pH and temperature not specified in the publication) [Rankovic 2010b]; 0.000034 mM for 4-[4-chloro-3-(trifluoromethyl)phenyl]-6-propylpyrimidine-2-carbonitrile (pH and temperature not specified in the publication) [Rankovic 2010b]; 0.000084 mM for 4-cycloheptyl-6-propylpyrimidine-2-carbonitrile (pH and temperature not specified in the publication) [Rankovic 2010b]; 0.000096 mM for 4-(3,4-dimethylphenyl)-6-propylpyrimidine-2-carbonitrile (pH and temperature not specified in the publication) [Rankovic 2010b]; 0.0001 mM for 4-cycloheptyl-6-[3-(piperidin-1-yl)propyl]pyrimidine-2-carbonitrile (pH and temperature not specified in the publication) [Rankovic 2010b, Lu 2018]; 0.000148 mM for 4-[3-(methylsulfonyl)phenyl]-6-propylpyrimidine-2-carbonitrile (pH and temperature not specified in the publication) [Rankovic 2010b]; 0.000181 mM for 4-(3-methylphenyl)-6-propylpyrimidine-2-carbonitrile (pH and temperature not specified in the publication) [Rankovic 2010b]; 0.000293 mM for 4-(3-cyanophenyl)-6-propylpyrimidine-2-carbonitrile (pH and temperature not specified in the publication) [Rankovic 2010b]; 0.000457 mM for 4-(3-cyclopentylphenyl)-6-propylpyrimidine-2-carbonitrile (pH and temperature not specified in the publication) [Rankovic 2010b]; 0.00068 mM for 4-cyclohexyl-6-propylpyrimidine-2-carbonitrile (pH and temperature not specified in the publication) [Rankovic 2010b]; 0.000985 mM for 4-phenyl-6-propylpyrimidine-2-carbonitrile (pH and temperature not specified in the publication) [Rankovic 2010b]; 0.001 mM for 4-propyl-6-[4-(trifluoromethyl)phenyl]pyrimidine-2-carbonitrile (pH and temperature not specified in the publication) [Rankovic 2010b]; 0.001 mM for 4-[2-chloro-3-(trifluoromethyl)phenyl]-6-propylpyrimidine-2-carbonitrile (pH and temperature not specified in the publication) [Rankovic 2010b]
IC50 in Homo sapiens: 0.004074 mM for 4-propyl-6-[2-(trifluoromethyl)phenyl]pyrimidine-2-carbonitrile (pH and temperature not specified in the publication) [Rankovic 2010b]; 0.0000002 mM for N-(1-cyanocyclopropyl)-4-fluoro-N2-[(1S)-2,2,2-trifluoro-1-[4'-(2-hydroxypropan-2-yl)biphenyl-4-yl]ethyl]-L-leucinamide (pH and temperature not specified in the publication) [Isabel 2010]; 0.0000002 mM for N-(1-cyanocyclopropyl)-4-fluoro-N2-[(1S)-2,2,2-trifluoro-1-[4-(4-methyl-4,5-dihydro-1,3-thiazol-2-yl)phenyl]ethyl]-L-leucinamide (pH and temperature not specified in the publication) [Isabel 2010]; 0.0000002 mM for N2-[(1S)-1-[4-[5-(1-carbamoylcyclopropyl)pyridin-2-yl]phenyl]-2,2,2-trifluoroethyl]-N-(1-cyanocyclopropyl)-4-fluoro-L-leucinamide (pH and temperature not specified in the publication) [Isabel 2010]; 0.0000002 mM for N2-[(1S)-1-[4'-[(2S)-1-amino-1-oxopropan-2-yl]biphenyl-4-yl]-2,2,2-trifluoroethyl]-N-(1-cyanocyclopropyl)-4-fluoro-L-leucinamide (pH and temperature not specified in the publication) [Isabel 2010]; 0.0000002 mM for N-(1-cyanocyclopropyl)-4-fluoro-N2-[(1S)-2,2,2-trifluoro-1-[4'-(1-hydroxycyclopropyl)biphenyl-4-yl]ethyl]-L-leucinamide (pH and temperature not specified in the publication) [Isabel 2010]; 0.0000003 mM for N-(1-cyanocyclopropyl)-4-fluoro-N2-[(1S)-2,2,2-trifluoro-1-[4-(quinolin-6-yl)phenyl]ethyl]-L-leucinamide (pH and temperature not specified in the publication) [Isabel 2010]; 0.0000003 mM for N-(1-cyanocyclopropyl)-4-fluoro-N2-[(1S)-2,2,2-trifluoro-1-[4-[5-(1-hydroxycyclopropyl)pyridin-2-yl]phenyl]ethyl]-L-leucinamide (pH and temperature not specified in the publication) [Isabel 2010]; 0.0000004 mM for N-(1-cyanocyclopropyl)-N2-[(1S)-1-[4'-[(1S)-2,2-difluoro-1-hydroxyethyl]biphenyl-4-yl]-2,2,2-trifluoroethyl]-4-fluoro-L-leucinamide (pH and temperature not specified in the publication) [Isabel 2010]; 0.0000004 mM for N-(1-cyanocyclopropyl)-N2-[(1S)-1-[4'-[(1R)-2,2-difluoro-1-hydroxyethyl]biphenyl-4-yl]-2,2,2-trifluoroethyl]-4-fluoro-L-leucinamide (pH and temperature not specified in the publication) [Isabel 2010]; 0.0000004 mM for N-(1-cyanocyclopropyl)-4-fluoro-N2-[(1S)-2,2,2-trifluoro-1-[4-[6-(methylsulfonyl)pyridin-3-yl]phenyl]ethyl]-L-leucinamide (pH and temperature not specified in the publication) [Isabel 2010]; 0.0000005 mM for N2-[(1S)-1-[4'-(1-carbamoylcyclopropyl)biphenyl-4-yl]-2,2,2-trifluoroethyl]-N-(1-cyanocyclopropyl)-4-fluoro-L-leucinamide (pH and temperature not specified in the publication) [Isabel 2010]; 0.000023 mM for MV061606 (pH and temperature not specified in the publication) [Fuller 2010]
IC50 in Homo sapiens: 0.000034 mM for odanacatib (pH and temperature not specified in the publication) [Fuller 2010]; 0.000001 mM for 7-(2,2-dimethylpropyl)-6-[(2,4-dioxo-1,3,8-triazaspiro[4.5]dec-3-yl)methyl]-7H-pyrrolo[2,3-d]pyrimidine-2-carbonitrile (IC50 less than 0.000001 mM, pH and temperature not specified in the publication) [Teno 2010]; 0.000001 mM for 7-(2,2-dimethylpropyl)-6-[(2,4-dioxo-8-propyl-1,3,8-triazaspiro[4.5]dec-3-yl)methyl]-7H-pyrrolo[2,3-d]pyrimidine-2-carbonitrile (IC50 less than 0.000001 mM, pH and temperature not specified in the publication) [Teno 2010]; 0.000001 mM for 7-(2,2-dimethylpropyl)-6-[(3-methyl-2,4-dioxo-1,3,8-triazaspiro[4.5]dec-8-yl)methyl]-7H-pyrrolo[2,3-d]pyrimidine-2-carbonitrile (IC50 less than 0.000001 mM, pH and temperature not specified in the publication) [Teno 2010]; 0.000001 mM for 7-(2,2-dimethylpropyl)-6-[(5-methoxy-2-oxospiro[indole-3,4'-piperidin]-1(2H)-yl)methyl]-7H-pyrrolo[2,3-d]pyrimidine-2-carbonitrile (IC50 less than 0.000001 mM, pH and temperature not specified in the publication) [Teno 2010]; 0.000001 mM for 7-(2,2-dimethylpropyl)-6-[(2,4-dioxo-1,3,8-triazaspiro[4.5]dec-8-yl)methyl]-7H-pyrrolo[2,3-d]pyrimidine-2-carbonitrile (IC50 less than 0.000001 mM, pH and temperature not specified in the publication) [Teno 2010]; 0.000001 mM for 7-(2,2-dimethylpropyl)-6-[(2,4-dioxo-3-propyl-1,3,8-triazaspiro[4.5]dec-8-yl)methyl]-7H-pyrrolo[2,3-d]pyrimidine-2-carbonitrile (IC50 less than 0.000001 mM, pH and temperature not specified in the publication) [Teno 2010]; 0.000001 mM for 6-(4-chlorobenzyl)-7-(2,2,2-trifluoroethyl)-7H-pyrrolo[2,3-d]pyrimidine-2-carbonitrile (IC50 less than 0.000001 mM, pH and temperature not specified in the publication) [Teno 2010]; 0.000001 mM for 6-(4-chlorobenzyl)-7-(3,3,3-trifluoropropyl)-7H-pyrrolo[2,3-d]pyrimidine-2-carbonitrile (IC50 less than 0.000001 mM, pH and temperature not specified in the publication) [Teno 2010]; 0.000001 mM for 7-(2,2-dimethylpropyl)-6-[4-(morpholin-4-yl)benzyl]-7H-pyrrolo[2,3-d]pyrimidine-2-carbonitrile (IC50 less than 0.000001 mM, pH and temperature not specified in the publication) [Teno 2010]; 0.000001 mM for 7-(2,2-dimethylpropyl)-6-[4-(4-methylpiperazin-1-yl)benzyl]-7H-pyrrolo[2,3-d]pyrimidine-2-carbonitrile (IC50 less than 0.000001 mM, pH and temperature not specified in the publication) [Teno 2010]; 0.000001 mM for 6-[4-[(diethylamino)methyl]benzyl]-7-(2,2-dimethylpropyl)-7H-pyrrolo[2,3-d]pyrimidine-2-carbonitrile (IC50 less than 0.000001 mM, pH and temperature not specified in the publication) [Teno 2010]

References:
[Kim 2008a] Kim, S.H.; Jhon, D.J.; Song, J.H.; No, J.S.; Kang, N.S. Effect of novel N-cyano-tetrahydro-pyridazine compounds, a class of cathepsin K inhibitors, on the bone resorptive activity of mature osteoclasts (2008), Bioorg. Med. Chem. Lett., 18, 3988-3991.
[Irie 2008b] Irie, O.; Yokokawa, F.; Ehara, T.; Iwasaki, A.; Iwaki, Y.; Hitomi, Y.; Konishi, K.; Kishida, M.; Toyao, A.; Masuya, K.; Gunji, H.; Sakaki, J.; Iwasaki, G.; Hirao, H.; Kanazawa, T.; Tanabe, K.; Kosaka, T.; Hart, T.W.; Hallett, A. 4-Amino-2-cyanopyrimidines: novel scaffold for nonpeptidic cathepsin S inhibitors (2008), Bioorg. Med. Chem. Lett., 18, 4642-4646.
[Gauthier 2008] Gauthier, J.Y.; Chauret, N.; Cromlish, W.; Desmarais, S.; Duong, l.e..T.; Falgueyret, J.P.; Kimmel, D.B.; Lamontagne, S.; Leger, S.; LeRiche, T.; Li, C.S.; Masse, F.; McKay, D.J.; Nicoll-Griffith, D.A.; Oballa, R.M.; Palmer, J.T.; Percival, M.D.; Riendeau, D.; Robichaud, J.; Rodan, G.A.; Rodan, S.B.; Seto, C. The discovery of odanacatib (MK-0822), a selective inhibitor of cathepsin K (2008), Bioorg. Med. Chem. Lett., 18, 923-928.
[Morley 2009] Morley, A.D.; Kenny, P.W.; Burton, B.; Heald, R.A.; Macfaul, P.A.; Mullett, J.; Page, K.; Porres, S.S.; Ribeiro, L.R.; Smith, P.; Ward, S.; Wilkinson, T.J. 5-Aminopyrimidin-2-ylnitriles as cathepsin K inhibitors (2009), Bioorg. Med. Chem. Lett., 19, 1658-1661.
[Boyd 2009] Boyd, M.J.; Crane, S.N.; Robichaud, J.; Scheigetz, J.; Black, W.C.; Chauret, N.; Wang, Q.; Masse, F.; Oballa, R.M. Investigation of ketone warheads as alternatives to the nitrile for preparation of potent and selective cathepsin K inhibitors (2009), Bioorg. Med. Chem. Lett., 19, 675-679.
[Svelander 2009] Svelander, L.; Erlandsson-Harris, H.; Astner, L.; Grabowska, U.; Klareskog, L.; Lindstrom, E.; Hewitt, E. Inhibition of cathepsin K reduces bone erosion, cartilage degradation and inflammation evoked by collagen-induced arthritis in mice (2009), Eur. J. Pharmacol., 613, 155-162.
[Teno 2008b] Teno, N.; Masuya, K.; Ehara, T.; Kosaka, T.; Miyake, T.; Irie, O.; Hitomi, Y.; Matsuura, N.; Umemura, I.; Iwasaki, G.; Fukaya, H.; Toriyama, K.; Uchiyama, N.; Nonomura, K.; Sugiyama, I.; Kometani, M. Effect of cathepsin K inhibitors on bone resorption (2008), J. Med. Chem., 51, 5459-5462.
[Irie 2008c] Irie, O.; Kosaka, T.; Ehara, T.; Yokokawa, F.; Kanazawa, T.; Hirao, H.; Iwasaki, A.; Sakaki, J.; Teno, N.; Hitomi, Y.; Iwasaki, G.; Fukaya, H.; Nonomura, K.; Tanabe, K.; Koizumi, S.; Uchiyama, N.; Bevan, S.J.; Malcangio, M.; Gentry, C.; Fox, A.J.; Yaqoob, M.; Culshaw, A.J.; Allan Hallett, A.J. Discovery of orally bioavailable cathepsin S inhibitors for the reversal of neuropathic pain (2008), J. Med. Chem., 51, 5502-5505.
[Park 2009] Park, Y.; Kong, J.Y.; Cho, H. A furanquinone from Paulownia tomentosa stem for a new cathepsin K inhibitor (2009), Phytother. Res., 23, 1485-1488.
[Desmarais 2009] Desmarais, S.; Masse, F.; Percival, M.D. Pharmacological inhibitors to identify roles of cathepsin K in cell-based studies: a comparison of available tools (2009), Biol. Chem., 390, 941-948.
[Rankovic 2010a] Rankovic, Z.; Cai, J.; Fradera, X.; Dempster, M.; Mistry, A.; Mitchell, A.; Long, C.; Hamilton, E.; King, A.; Boucharens, S.; Jamieson, C.; Gillespie, J.; Cumming, I.; Uitdehaag, J.; van Zeeland, M. Dioxo-triazines as a novel series of cathepsin K inhibitors (2010), Bioorg. Med. Chem. Lett., 20, 1488-1490.
[Rankovic 2010b] Rankovic, Z.; Cai, J.; Kerr, J.; Fradera, X.; Robinson, J.; Mistry, A.; Hamilton, E.; McGarry, G.; Andrews, F.; Caulfield, W.; Cumming, I.; Dempster, M.; Waller, J.; Scullion, P.; Martin, I.; Mitchell, A.; Long, C.; Baugh, M.; Westwood, P.; Kinghorn, E.; Bruin, J.; Hamilton, W.; Uitdehaag, J.; van Z, v.a.n..Z.e. Design and optimization of a series of novel 2-cyano-pyrimidines as cathepsin K inhibitors (2010), Bioorg. Med. Chem. Lett., 20, 1524-1527.
[Isabel 2010] Isabel, E.; Bateman, K.P.; Chauret, N.; Cromlish, W.; Desmarais, S.; Duong, l.e..T.; Falgueyret, J.P.; Gauthier, J.Y.; Lamontagne, S.; Lau, C.K.; Leger, S.; LeRiche, T.; Levesque, J.F.; Li, C.S.; Masse, F.; McKay, D.J.; Mellon, C.; Nicoll-Griffith, D.A.; Oballa, R.M.; Percival, M.D.; Riendeau, D.; Robichaud, The discovery of MK-0674, an orally bioavailable cathepsin K inhibitor (2010), Bioorg. Med. Chem. Lett., 20, 887-892.
[Fuller 2010] Fuller, K.; Lindstrom, E.; Edlund, M.; Henderson, I.; Grabowska, U.; Szewczyk, K.A.; Moss, R.; Samuelsson, B.; Chambers, T.J. The resorptive apparatus of osteoclasts supports lysosomotropism and increases potency of basic versus non-basic inhibitors of cathepsin K (2010), Bone, 46, 1400-1407.
[Teno 2010] Teno, N.; Masuya, K. Orally bioavailable cathepsin K inhibitors with pyrrolopyrimidine scaffold (2010), Curr. Top. Med. Chem., 10, 752-766.
[Broemme 2009] Broemme, D.; Lecaille, F. Cathepsin K inhibitors for osteoporosis and potential off-target effects (2009), Expert Opin. Investig. Drugs, 18, 585-600.
[Lu 2018] Lu, J.; Wang, M.; Wang, Z.; Fu, Z.; Lu, A.; Zhang, G. Advances in the discovery of cathepsin K inhibitors on bone resorption (2018), J. Enzyme Inhib. Med. Chem., 33, 890-904 .